# palmitoyltransferase ZDHHC1/11
KEGG ortholog K20027
Symbol: ZDHHC1_11
EC: 2.3.1.225

Pathways:
Cytosolic DNA-sensing pathway (map04623)

Functional classification:
KEGG Orthology (KO) > Brite Hierarchies > Protein families: genetic information processing > Membrane trafficking
Enzymes > 2. Transferases > 2.3  Acyltransferases > 2.3.1  Transferring groups other than aminoacyl groups > 2.3.1.225  protein S-acyltransferase
Membrane trafficking > Endocytosis > Rab GTPases and associated proteins > Rab associated proteins

Genes in model organisms:
Homo sapiens (human): ZDHHC1, ZDHHC11B, ZDHHC11
Mus musculus (house mouse): Zdhhc1, Zdhhc11
Drosophila melanogaster (fruit fly): CG17075
Arabidopsis thaliana (thale cress): AT1G69420, AT2G33640, AT3G22180, AT4G01730, AT4G15080
Rattus norvegicus (rat): Zdhhc1, Zdhhc11
Danio rerio (zebrafish): zdhhc11, zdhhc1
Oryza sativa japonica (Japanese rice): 4332017, 4336788, 4346287, 4348347, 9266663, 9267772

Cross-references:
COG: COG5273
GO: 0019706

References:
Oku S et al. In silico screening for palmitoyl substrates reveals a role for DHHC1/3/10 (zDHHC1/3/11)-mediated neurochondrin palmitoylation in its targeting to Rab5-positive endosomes. J Biol Chem 288:19816-29 (2013) doi:10.1074/jbc.M112.431676
